L-aspartyl-[protein] (cpd43314) in ModelSEED biochemistry

Formed in:
- H2O + 4-O-(ADP-D-ribosyl)-L-aspartyl-[protein] <=> H+ + ADPribose + L-aspartyl-[protein] (rxn53699)
- H2O + L-asparaginyl-[protein] <=> NH3 + L-aspartyl-[protein] (rxn54284)
Consumed in:
- O2 + 2-Oxoglutarate + L-aspartyl-[protein] <=> CO2 + Succinate + 3-hydroxy-L-aspartyl-[protein] (rxn48687)
- O2 + 2-Oxoglutarate + L-aspartyl-[protein] <=> CO2 + Succinate + (3S)-3-hydroxy-L-aspartyl-[protein] (rxn53673)
- NAD + L-aspartyl-[protein] <=> Nicotinamide + 4-O-(ADP-D-ribosyl)-L-aspartyl-[protein] (rxn53698)
- H+ + 9S,10-epoxy-(10,12Z)-octadecadienoate + L-aspartyl-[protein] <=> 9-O-10-oxo-(12Z)-octadecenoate L-aspartatyl ester-[protein] (rxn54677)